A KEGG ortholog group

Functional classification:
* KEGG Orthology (KO) > Brite Hierarchies > Protein families: signaling and cellular processes > Transporters
* Transporters > Phosphotransferase system (PTS) > Enzyme II > Fructose-specific II-like component

This ortholog is fructose-like PTS system EIIA component.
KEGG ortholog K11201
Symbol: frvA
EC: 2.7.1.-

Genes in model organisms:
* Escherichia coli K-12 MG1655: frvA

Cross-references:
* COG: COG1762
* GO: 0008982
* TC: 4.A.2.1

References:
* Tchieu JH et al. The complete phosphotranferase system in Escherichia coli. J Mol Microbiol Biotechnol 3:329-46 (2001) PMID:11361063
